Causal activity model. Organism: Mus musculus.

1. activity of Atp1a3 [mutant phenotype: PMID 27549929]
   is causally upstream of or within memory [mutant phenotype: PMID 27549929]
2. activity of Atp1a3 [mutant phenotype: PMID 27549929]
   is causally upstream of or within cognition [mutant phenotype: PMID 27549929]
3. activity of Atp1a3 [mutant phenotype: PMID 27549929]
   is causally upstream of or within visual learning [mutant phenotype: PMID 27549929]
4. activity of Atp1a3 [mutant phenotype: PMID 27549929]
   is causally upstream of or within response to chemical [mutant phenotype: PMID 27549929]
5. activity of Atp1a3 [mutant phenotype: PMID 27549929]
   is causally upstream of or within gamma-aminobutyric acid signaling pathway [mutant phenotype: PMID 27549929]

Gene products: Atp1a3

Model: Atp1a3 mouse PMID:27549929